A drug

Properties:
Formula: C267H402N64O76S6
Exact mass: 5912.7883
Mol weight: 5916.83
Type: Peptide
Sequence: (A chain) Gly Ile Val Glu Gln Cys Cys Thr Ser Ile Cys Ser Leu Tyr Gln Leu Glu Asn Tyr Cys Asn (B chain) Phe Val Asn Gln His Leu Cys Gly Ser His Leu Val Glu Ala Leu Tyr Leu Val Cys Gly Glu Arg Gly Phe Phe Tyr Thr Pro Lys-C14H27O (Disulfide bridge: A6-A11, A7-B7, A20-B19)

Efficacy:
Antidiabetic, Insulin receptor agonist

Diseases:
Diabetes mellitus

Targets:
INSR (CD220)

Pathways of the targets:
Insulin signaling pathway (hsa04910)
Type II diabetes mellitus (hsa04930)

Interactions:
CYP induction: CYP1A2

Class:
Antidiabetic agent
DG01636  Insulin preparation
DG01797  Insulin analog, long-acting
Metabolizing enzyme inducer
DG01637  CYP1A2 inducer

The drug described above: Insulin detemir (USAN/INN)
KEGG drug D04539
Also called: Insulin detemir (genetical recombination) (JAN); Levemir (TN)

Classification:
Anatomical Therapeutic Chemical (ATC) classification > A ALIMENTARY TRACT AND METABOLISM > A10 DRUGS USED IN DIABETES > A10A INSULINS AND ANALOGUES > A10AE Insulins and analogues for injection, long-acting > A10AE05 Insulin detemir
USP drug classification > Blood Glucose Regulators > Insulins > Insulin, Long-acting > Insulin Detemir
Therapeutic category of drugs in Japan > 2  Agents affecting individual organs > 24  Hormones > 249  Miscellaneous > 2492  Pancreatic hormones
Drug groups > Antidiabetic agent > DG01636  Insulin preparation > DG01797  Insulin analog, long-acting
Drug groups > Metabolizing enzyme inducer > DG01637  CYP1A2 inducer
Target-based classification of drugs > Protein kinases > Receptor tyrosine kinases (RTK) > INSR family > INSR (CD220)
New drug approvals in the USA [br08319.html] > New molecular entities and new therapeutic biological products
New drug approvals in Europe [br08329.html] > European public assessment reports (EPAR) authorised medicine
New drug approvals in Japan [br08318.html] > Drugs with new active ingredients
New drug approvals in the USA, Europe and Japan [br08328.html] > Approval dates by FDA, EMA and PMDA
Drug metabolizing enzymes and transporters [br08309.html] > Drug metabolizing enzymes

Comment:
Insulin analog
Therapeutic category: 2492
ATC code: A10AE05
Product: D04539<JP/US>

Cross-references:
CAS: 169148-63-4
PubChem: 17398128
J-GLOBAL: J2.337.674A
